Drug: Ritonavir (JAN/USP/INN)
KEGG drug D00427
Also called: Norvir (TN)

## Properties
  Formula: C37H48N6O5S2
  Exact mass: 720.3128
  Mol weight: 720.95

## Efficacy
  Antiviral, HIV protease inhibitor

## Diseases
  HIV-1 infection

## Targets
  HIV protease

## Pathways of the targets
  Viral genome structure (ko03230)
  Viral life cycle - HIV-1 (ko03250)
  Virion - Human immunodeficiency virus (ko03260)

## Metabolism
  Enzyme: CYP3A, CYP2D6

## Interactions
  CYP induction: CYP1A2, CYP2C9, CYP2C19
  CYP inhibition: CYP3A

## Class
  Antiviral
  DG03107  Anti-HIV agent
  DG01647  HIV protease inhibitor
  Metabolizing enzyme substrate
  DG01644  CYP2D6 substrate
  DG01633  CYP3A/CYP3A4 substrate
  Metabolizing enzyme inhibitor
  DG02852  CYP3A/CYP3A4 inhibitor
  Metabolizing enzyme inducer
  DG01637  CYP1A2 inducer
  DG02886  CYP2C9 inducer
  DG02885  CYP2C19 inducer

## Classification
  Anatomical Therapeutic Chemical (ATC) classification > J ANTIINFECTIVES FOR SYSTEMIC USE > J05 ANTIVIRALS FOR SYSTEMIC USE > J05A DIRECT ACTING ANTIVIRALS > J05AE Protease inhibitors > J05AE03 Ritonavir
  USP drug classification > Antivirals > Anti-HIV Agents, Protease Inhibitors (PI) > Ritonavir
  Therapeutic category of drugs in Japan > 6  Agents against pathologic organisms and parasites > 62  Chemotherapeutics > 625  Antivirals > 6250  Antivirals
  Drug groups > Antiviral > DG03107  Anti-HIV agent > DG01647  HIV protease inhibitor
  Drug groups > Metabolizing enzyme substrate > DG01644  CYP2D6 substrate
  Drug groups > Metabolizing enzyme substrate > DG01633  CYP3A/CYP3A4 substrate
  Drug groups > Metabolizing enzyme inhibitor > DG02852  CYP3A/CYP3A4 inhibitor
  Drug groups > Metabolizing enzyme inducer > DG01637  CYP1A2 inducer
  Drug groups > Metabolizing enzyme inducer > DG02886  CYP2C9 inducer
  Drug groups > Metabolizing enzyme inducer > DG02885  CYP2C19 inducer
  Drug classes > Antiviral > DG03107  Anti-HIV agent
  Antimicrobials > Antivirals > Polyprotein cleavage inhibitor > HIV protease inhibitor
  Antimicrobials abbreviations > Antivirals > Polyprotein cleavage inhibitor > HIV protease inhibitor
  New drug approvals in Europe [br08329.html] > European public assessment reports (EPAR) authorised medicine
  Drug metabolizing enzymes and transporters [br08309.html] > Drug metabolizing enzymes

## Comment
  Same as: C07240
  Therapeutic category: 6250
  ATC code: J05AE03
  Product: D00427<JP/US>
  Product (mixture): D02498<JP/US> D12269<JP/US>

## Cross-references
  CAS: 155213-67-5
  PubChem: 7847493
  PDB-CCD: RIT[PDBj]
  LigandBox: D00427
  NIKKAJI: J659.314C
